UPF0299 membrane protein YohJ (yohJ, b2141, UniProt P60632)

Organism: Escherichia coli K-12 MG1655
General function: plasma membrane

Gene Ontology
Function: integral component of membrane; plasma membrane